Caption: Temporal regulation of signaling events. (A) Schematic diagram of the NF-κB pathway; individual protein components are indicated. (B) The concerted actions of oxygen-sensing enzymes and ubiquitin E3 ligases control the stability of the hypoxia-inducible factor protein HIF-1α. Schematic diagram of the HIF-1α pathway under normoxic (left) and hypoxic (right) conditions; individual protein components are indicated.
Paper: Cell Signaling in Space and Time: Where Proteins Come Together and When They’re Apart. John D. Scott, et al. Science. ;326(5957):1220-1224. PMC3041271, F4
Pathway figure: Temporal regulation of signaling events
